Compound: Ribosomal-protein N-acetyl-L-alanine
KEGG compound C04341

[Properties]
* Formula: C5H9N2O2R

[Reactions]
* Acetyl-CoA + Ribosomal-protein L-alanine <=> CoA + Ribosomal-protein N-acetyl-L-alanine (R04316, EC 2.3.1.266, 2.3.1.267)

[Comment]
* Generic compound in reaction hierarchy

[Cross-references]
* PubChem: 6992
